Signalling family: MIF signalling
Organism: Mus musculus
Source: CellChatDB v2

Ligand -> receptor pairs (+ joins subunits):
- Mif -> Cd74+Cxcr4 (secreted signaling; PMID 29637711, 24760155)
- Mif -> Cd74+Cd44 (secreted signaling; PMID 29637711, 26175090)
- Mif -> Cd74+Cxcr2 (secreted signaling; PMID 29637711, 26175090)
- Mif -> Ackr3 (secreted signaling; PMID 26175090)

Ligand-side genes: Mif (Macrophage migration inhibitory factor)
Receptor genes: Ackr3 (Atypical chemokine receptor 3); Cd44 (CD44 antigen); Cd74 (H-2 class II histocompatibility antigen gamma chain); Cxcr2 (C-X-C chemokine receptor type 2); Cxcr4 (C-X-C chemokine receptor type 4)